Grape bioactive molecules, and the potential health benefits in reducing the risk of heart diseases
Grape bioactive molecules, and the potential health benefits in reducing the risk of heart diseases. Ali Sabra, et al. Food Chem X. 2021 Dec 30;12:100149. PMC8567006, F3

Biosynthetic pathways of Vitis vinifera in producing major bioactives as a result of phenylpropanoid biosynthesis. Resveratrol is produced directly from the substrate 4-Coumaryl-CoA by stilbene synthase enzyme. The pathway metabolites such as flavonols, isoflavonoids, anthocyanins and proanthocyanidins are produced by the substrate 4-Coumaryl-CoA after several enzymatic reactions (; https://pmn.plantcyc.org).
